Organism: Prochlorococcus marinus (strain NATL1A)

Sub-pathway: L-leucine from 3-methyl-2-oxobutanoate
Step 1 of 4: 2-isopropylmalate synthase, gene leuA (NATL1_15201), UniProt A2C3L7, EC 2.3.3.13
  3-methyl-2-oxobutanoate + acetyl-CoA + H2O = (2S)-2-isopropylmalate + CoA + H(+) [RHEA:21524]
  Cofactors: Mn(2+)
  Location: Cytoplasm
  Evidence for the pathway: by sequence model
Step 2 of 4: 3-isopropylmalate dehydratase large subunit, gene leuC (NATL1_03341), UniProt A2C088, EC 4.2.1.33
  (2R,3S)-3-isopropylmalate = (2S)-2-isopropylmalate [RHEA:32287]
  Cofactors: [4Fe-4S] cluster
  Function: Catalyzes the isomerization between 2-isopropylmalate and 3-isopropylmalate, via the formation of 2-isopropylmaleate.
  Evidence for the pathway: by sequence model

Pathway: L-leucine biosynthesis (amino-acid biosynthesis) in Prochlorococcus marinus (strain NATL1A).
